Regulon: ACE2 regulon
Species: Saccharomyces cerevisiae S288c
Database: YEASTRACT+
Systematic name: YLR131C
Product: DNA-binding transcription factor ACE2
Targets: 760 genes: 226 with DNA binding evidence, 585 with expression evidence, 51 with both
Sign: positive means that the factor raises the gene's expression

DNA footprinting (direct evidence; McBride 1999, PMID 10409653). Strain W303. Condition: Exponential-phase cells cultivated in synthetic growth medium. Genes positively regulated (1):
CTS1

ChIP (direct evidence; Madhani 1999, PMID 10535956). Strain S288c. Condition: Exponential phase cells cultivated in YPD growth medium (40 minutes after cell-cycle synchronization). Genes bound (11):
AMN1, HO, PCL2, DSE1, SCW11, BUD9, DSE2, REE1, PIR1, EGT2, AIM44

ChIP (direct evidence; Madhani 1999, PMID 10535956). Strain S288c. Condition: Exponential phase cells cultivated in YPD growth medium (60 minutes after cell-cycle synchronization). Genes bound (3):
FAA3, NCW2, DSE3

ChIP (direct evidence; Madhani 1999, PMID 10535956). Strain S288c. Condition: Synchronized cells at G1 phase. Genes bound (1):
CTS1

ChIP (direct evidence; Madhani 1999, PMID 10535956). Strain S288c. Condition: Exponential phase cells cultivated in YPD growth medium (25 minutes after cell-cycle synchronization). Genes bound (1):
NIS1

ChIP (direct evidence; Madhani 1999, PMID 10535956). Strain S288c. Condition: Exponential phase cells cultivated in YPD growth medium (30 minutes after cell-cycle synchronization). Genes bound (2):
DSE4, PRY3

Chip-on-chip (direct evidence; Simon 2001, PMID 11572776). Strain S288c. Condition: YPD medium; mid-log phase. Genes bound (21):
ICS2, AMN1, PCL2, PSA1, YDR157W, BEM2, YER189W, YRF1-2, SCW11, BUD9, YHB1, WSC4, HSP150, NNR2, CTS1, EXG1, MDJ2, EGT2, YRF1-7, CLN3, PRY3

Chip-on-chip (direct evidence; Simon 2001, PMID 11572776). Strain S288c. Genes bound (1):
TSL1

ChIP (direct evidence; Voth 2007, PMID 17898805). Strain S288c. Genes bound (7):
AMN1, SCW11, ASH1, SIC1, CTS1, EGT2, DSE4

Chip-on-chip (direct evidence; Voth 2007, PMID 17898805). Strain S288c. Genes bound (11):
HO, PST1, DSE1, BUD9, DSE2, REE1, PIR1, PCL8, AIM44, ISR1, PRY3

ChIP (direct evidence; Di Talia 2009, PMID 19841732). Strain W303. Condition: Nitrogen-limiting (45 g/L glucose, 1 g/L (NH4)2SO4, 5.3 g/L K2SO4, 3 KH2PO4, 0.5 g/L MgSO4.7H2O, 0.0045 g/L ZnSO4.7H2O). Genes bound (1):
CLN3

ChIP (direct evidence; Zapata 2014, PMID 24493588). Strain S288c. Condition: YPD. Genes bound (1):
CLN3

ChEC-seq (direct evidence; Lupo 2021, PMID 33609368). Strain BY4743. Condition: YPD medium. Genes bound (6):
DSE1, SCW11, DSE2, CTS1, EGT2, DSE4

ChIP (direct evidence; PMID 39285615). Strain W303-1a. Condition: SC medium (cell cycle). Genes bound (1):
SRL3

DNA footprinting (direct evidence; Dohrmann 1996, PMID 8657150). Strain S288c. Condition: in vitro. Genes bound (1):
HO

Chip-on-chip (direct evidence; Lee 2002, PMID 12399584). Strain S288c. Condition: YPD medium; mid-log phase. Genes bound (108):
AMN1, ROT2, OM14, YDL041W, YDR010C, YDR154C, CPR1, RPA14, YDR157W, HOM2, API2, SNA2, YEL008W, MIT1, YEA6, MRX1, ICP55, YER079W, AIM9, SER3, SBH1, DSE1, RSP5, NSA2, LCP5,
YER152C, PET122, OXA1, ECM32, BMH1, YER189W, YRF1-2, FRS2, GAT1, UBP6, IGD1, CDC26, SAP4, SHE10, OST5, MTC3, PCL10, SCW11, PMA1, BRP1, KSS1, BUD9, MTE1, ASN2, VSB1,
YHB1, OTU2, MSR1, CHS7, DSE2, EGD2, MDM31, NVJ1, HSP150, RPA34, VPS55, TAH11, MGM101, RPS4A, YJR146W, HMS2, BAT2, YJR149W, NNR2, MCR1, MDH1, HOT13, YKR040C, YKR041W, UTH1,
CTS1, RPS30A, GUF1, AFG2, LSM3, MRPL4, GTR1, CUE4, TSL1, ERG6, YAP1, ERG29, YMR135W-A, TPS3, MDJ2, EGT2, ZWF1, YCK2, RAS2, TIM23, RCF2, RUP1, SFL1, YOR314W, YPL025C,
RMI1, GDH3, MCM2, MUM2, SCP160, PRY3, APQ13, SNR60

Chip-on-chip (direct evidence; Harbison 2004, PMID 15343339). Strain S288c. Genes bound (91):
ICS2, AMN1, IFA38, OM14, PCL2, YDR010C, SNQ2, YDR154C, CPR1, RPA14, YDR157W, HOM2, MIT1, ICP55, YER079W, SER3, SBH1, DSE1, RSP5, NSA2, LCP5, BMH1, YER189W, YRF1-2, AAD16,
AAD6, FRS2, GAT1, IGD1, SAP4, SHE10, VID30, ITC1, SCW11, PMA1, BRP1, BUD9, VSB1, UPA1, OCA5, WSC4, OTU2, YHL012W, MSR1, DSE2, EGD2, MDM31, NVJ1, PIR5, HSP150,
VPS55, RPS4A, YJR146W, HMS2, YJR149W, NNR2, MCR1, MRP8, HOT13, YKR040C, UTH1, CTS1, RPS30A, AFG2, MRPL4, CUE4, TSL1, ERG6, YAP1, GLO1, YML003W, PAH1, TPS3, YMR262W, MDJ2,
EGT2, ZWF1, RAS2, TPM1, NIS1, RCF2, RUP1, SFL1, YPL025C, RMI1, GDH3, MCM2, MUM2, SCP160, PRY3, APQ13

Chip-on-chip (direct evidence; Workman 2006, PMID 16709784). Strain S288c. Genes bound (37):
ICS2, AMN1, ICP55, YER079W, SER3, DSE1, RSP5, NSA2, LCP5, PET122, OXA1, BEM2, SAP4, SHE10, SCW11, BIO2, DSE2, NVJ1, HOT13, NUP100, UTH1, CTS1, AFG2, MRPL4, CUE4,
MDJ2, EGT2, ZWF1, DSE4, WTM1, REG2, PRY3, YER078W-A, YGL007C-A, YGL006W-A, YML100W-A, YJL077W-B

ChIP-exo (direct evidence; Rossi 2021, PMID 33692541). Strain BY4741. Condition: YPD medium, 25.C. Genes bound (102):
ICS2, AMN1, TOS1, YSY6, YCR025C, PSA1, GAL3, SNQ2, ENA5, ENA2, GIC2, API2, SNA2, GLY1, IES6, ANP1, UTR5, HYP2, MIT1, DSE1, RSP5, LSM5, PET122, GAT1, SAP4,
SHE10, MIG1, YGL034C, SCW11, CWH41, BRP1, YGR035C, CAX4, KSS1, BUD9, RME1, YGR045C, CRH1, ERG11, DSE2, RGI2, VHR1, HSP150, RPS4A, MNN4, MTR2, ASH1, LOT5, FAS1, PIR1,
YKL097C, CWP2, LAC1, CAP1, YKR041W, UTH1, CCW12, HOG1, CTS1, YLR287C, ECM38, EXG1, MIN4, YAP1, AAC1, YMR122C, NCW1, ICY1, ZRC1, PEX6, YNL146W, MFA2, RPL9B, SUN4, DSE4,
ATG40, PDR5, WTM2, WTM1, ENV9, SRL1, DSE3, YOR342C, TYE7, PUT4, CLN2, RMI1, GLN1, CYC3, SSA1, EFB1, TEC1, RTT101, YCR024C-B, YDR524C-B, YGR035W-A, YLR285C-A, AMK1, SPO24, YJL077W-B,
YJL047C-A, YJL077W-A

Northern blot - wt vs TF mutant (indirect evidence; Doolin 2001, PMID 11309124). Strain H9. Condition: Cells grown in YPD media to mid-logarithmic phase. Genes positively regulated (11):
AMN1, PST1, DSE1, SCW11, DSE2, HSP150, CTS1, NIS1, YNL046W, DSE3, AIM44

Northern blot - wt vs TF mutant (indirect evidence; Doolin 2001, PMID 11309124). Strain H9. Condition: Cells grown in YPD media to mid-logarithmic phase. Genes negatively regulated (1):
CDC6

Northern blot - wt vs TF mutant (indirect evidence; Dohrmann 1992, PMID 1730413). Strain S288c. Condition: YPD medium; mid-log phase. Genes positively regulated (1):
CTS1

GFP - wt vs TF mutant (indirect evidence; Neklesa 2009, PMID 19521502). Strain BY4743. Condition: YPD. Genes negatively regulated (1):
DAL80

Northern blot - wt vs TF mutant (indirect evidence; Butler 1991, PMID 1986241). Strain H9. Condition: SC medium. Genes positively regulated (2):
CUP1-1, CUP1-2

Microarray analysis - wt vs TF mutant (indirect evidence; Reimand 2010, PMID 20385592). Strain S288c. Condition: YPD medium; mid-log phase. Genes positively regulated (2):
LSB3, YAL042C-A

Microarray analysis - wt vs TF mutant (indirect evidence; Reimand 2010, PMID 20385592). Strain S288c. Condition: YPD medium; mid-log phase. Genes negatively regulated (1):
YML116W-A

Western blot - wt vs TF mutant (indirect evidence; Cocklin 2011, PMID 21196523). Strain S288c. Condition: YPD medium; mid-log phase. Genes positively regulated (1):
SIC1

RT-PCR - wt vs TF mutant (indirect evidence; Parnell 2014, PMID 25352596). Strain S288c. Condition: SC medium. Genes positively regulated (4):
DSE2, ASH1, CTS1, EGT2

Gene overexpression (indirect evidence; Wu 2016, PMID 26975390). Strain S288c. Condition: YPD. Genes positively regulated (2):
RPS4A, CTS1

RT-PCR - wt vs TF mutant (indirect evidence; Mostovoy 2016, PMID 27190003). Strain S288c. Condition: YPD. Genes positively regulated (5):
SCW11, BUD9, DSE2, CTS1, DSE4

RT-PCR - wt vs TF mutant (indirect evidence; Mostovoy 2016, PMID 27190003). Strain S288c. Condition: YPD growth, antisense transcription of the upstream gene. Genes positively regulated (5):
CWH41, KSS1, CHS7, YLR287C, YNR068C

Western blot - wt vs TF mutant (indirect evidence; Kuznetsov 2016, PMID 27229769). Strain S288c. Condition: YPD. Genes positively regulated (1):
SUN4

RT-PCR - wt vs. TF mutant (indirect evidence; Parnell 2019, PMID 31167839). Strain W303. Condition: YPA ( 2% dextrose), 30.C. Genes positively regulated (1):
HO

RT-PCR - wt vs TF mutant (indirect evidence; PMID 35670600). Strain 1308. Condition: YPD medium 12h immobilized fermentation (cell cycle synchronized). Genes negatively regulated (10):
TPS1, PCL9, CLB3, PCL2, CLB1, CLN1, FKS3, CLN2, CLB2, CLB5

RT-PCR - wt vs TF mutant (indirect evidence; PMID 35670600). Strain 1308. Condition: YPD medium 12h immobilized fermentation (cell cycle synchronized). Genes positively regulated (2):
TPS2, CLB6

Northern blot - wt vs TF mutant (indirect evidence; Bobola 1996, PMID 8625408). Strain S288c. Condition: YPD medium; mid-log phase. Genes positively regulated (1):
ASH1

Northern blot - wt vs TF mutant (indirect evidence; Dohrmann 1996, PMID 8657150). Strain S288c. Condition: SC medium; mid-log phase. Genes positively regulated (1):
CTS1

Northern blot - wt vs TF mutant (indirect evidence; Kovacech 1996, PMID 8668141). Strain S288c. Condition: YPD medium; mid-log phase. Genes positively regulated (1):
EGT2

Northern blot - wt vs TF mutant (indirect evidence; Knapp 1996, PMID 8816483). Strain S288c. Condition: YPD medium; mid-log phase. Genes positively regulated (1):
SIC1

 (Knapp 1996, PMID 8816483). Strain S288c. Genes regulated, sign not stated (1):
CTS1

Northern blot - wt vs TF mutant (indirect evidence; Toone 1995, PMID 8846775). Strain W303. Condition: YPD. Genes positively regulated (2):
RME1, CTS1

Microarray analysis - WT vs TF Deletion (indirect evidence; Reimand 2010, PMID 20385592). Strain BY4741; S288C; R1158. Condition: Standard YPD conditions Dataset ewxtracted from The Longhorn Array Database (LAD). Transcription factor gene deletion. Genes negatively regulated (187):
YBR090C, TIM12, YSY6, SWC5, MIC12, GRX1, BUD3, SGF29, YCR018C-A, SLM5, HMRA1, YCR097W-A, CDC13, RPL35A, RPL41A, RPL35B, RPL41B, EXP1, RPP1A, RPL31A, RPS29B, YDR034C-A, SSS1, NVJ3, YDR203W,
YDR222W, HTB1, SNU56, HNT2, TIM11, YDR340W, MOR1, LSM6, RGA2, UBA2, RPS17B, MFA1, MNN1, HEM14, ALD5, ICP55, RPS26B, CHD1, ADK2, STE2, BUD27, LPD1, GNA1, ULI1, RPL29,
RPS26A, TOS3, AGA2, LEU1, EAT1, ACB1, KSS1, SPT4, RPS23A, YGR122C-A, TRX2, RIE1, TAF1, TIM10, RPL27A, RPS27B, NOP10, RPL42B, RPC10, YHR145C, BAT1, NDC80, FMC1, EMC5, BAR1,
BUD19, ROQ1, MAD3, RPC17, BNA1, RPA12, TMH11, RPL43B, TIM8, URA1, STE6, KDX1, RPS27A, OAC1, CWP1, TOA2, CSE4, AIM26, YKR012C, YKR032W, DID2, RPS21A, PRP16, IRC25, SNF7,
NFG1, TRX1, BUD28, RPL37A, SSP120, TMA7, RPS30A, YLR334C, GAS2, YLR366W, RPS29A, YLR416C, URA4, RPN13, YML108W, YML084W, ATP18, SPC2, LFT1, MRPL39, YMR046W-A, TVP18, CTF13, YMR158C-A, DDR48,
YMR173W-A, RPL36A, RAD14, MRPL44, RPS10B, TRI1, FKS3, ATX1, SUI1, RPL42A, YNL150W, PGA2, LSM7, YNL146W, TOM7, HHF2, SPO1, CSS3, NOP8, RIB4, MDH2, ZEO1, NDJ1, ATP19, YOL013W-A,
HSP10, TOM6, VPS5, YOR121C, RPS30B, RPB10, YOR225W, ISU2, CDC31, HNT3, RBL2, RDL1, RPS10A, YOR343C, SNX3, ATP15, CHP1, APL5, RTC6, DAP1, RPL33A, SPO19, YPL108W, YPR002C-A, ATP20,
ALE2, YPR126C, YPR147C, YBL062W, CMC2, LSM2, YBL012C, HHF1, YBR013C, ECM8, RPL19A, YER087C-A

Microarray analysis - WT vs TF Deletion (indirect evidence; Reimand 2010, PMID 20385592). Strain BY4741; S288C; R1158. Condition: Standard YPD conditions Dataset ewxtracted from The Longhorn Array Database (LAD). Transcription factor gene deletion. Genes positively regulated (372):
PHO3, TEF2, ADH5, ICS2, AMN1, PGI1, YBR209W, YBR220C, PCS60, ALG7, ARO4, TSC10, SSH1, HMLALPHA1, YCL065W, APA1, LEU2, NFS1, ILV6, PGS1, YCR013C, ELO2, MATALPHA1, YCR041W, YIH1,
CPR4, ABP1, SSB1, GGC1, TSC13, RPL4B, ARO3, HEM13, ILT1, MTC5, SSY1, TCP1, RTN1, LYS4, SWM1, YDR338C, TRP4, KEI1, RPT3, NPL3, PHO8, SAM2, CAB1, UTR4, ANP1,
URA3, PMI40, YND1, CHO1, SAH1, FCY2, FCY21, ILV1, DSE1, GDI1, FTR1, YER152C, OXA1, PDA1, COS4, TUB2, FRS2, GAT1, AUA1, SAD1, YFR006W, YFR018C, DUG1, ZRT1, GUS1,
ADE57, VRG4, SDT1, YGL214W, POX1, ARO2, RMD9, ARC1, VPS73, MF(ALPHA)2, SDS23, HEM2, SCW11, ERG4, PEX31, NMA2, BUD9, RME1, ERG25, COX18, TPC1, CYS4, CHO2, YIP1, YGR176W,
RNR4, TYS1, TDH3, ADE3, YHB1, ENO1, COQ6, YGR259C, TNA1, SCW4, ZUO1, YLF2, MRP4, LAG1, ARG4, THR1, ERC1, PUT2, NCP1, SSZ1, YHR078W, GGA2, EPT1, YCK1, DSE2,
NMD3, GPI16, AIM46, MNL1, IMD2, CSS1, SUC2, PAN6, POR2, SLM1, LYS12, AVT7, CAB2, YIA6, SQT1, LYS1, OPT1, ACO2, ELO1, RPS14B, HSP150, YJL135W, LCB3, GCD14, RPE1,
PHS1, RNR2, SAG1, TDH2, YJR015W, TAH11, CDC11, STE24, ATP2, YJR124C, HOM6, YJR146W, HMS2, BAT2, HXT16, SAC1, DPH2, STE3, YKL177W, ZRT3, PIR1, PIR3, TEF4, MSN4, FBA1,
IXR1, SWD2, LAC1, AUR1, UTH1, NAP1, TIF1, MSA2, PTR2, GEX2, POM33, PSR1, ADE16, SMF3, AFB1, YLR041W, RPS0B, ERG3, MEF1, SIC1, ALT1, HOG1, MSL5, APC2, ACE2,
ACS2, SAM1, PEX13, MSS51, CTS1, YLR302C, MET17, VPS65, YLR339C, TAL1, ADE13, ELO3, YLR379W, CSR1, MRPL4, GAB1, ERG13, PHO84, VAN1, DAT1, ALO1, TUB1, IMD4, SUR7, YOX1,
NSE5, CVM2, OST6, YML018C, PLB2, HXT2, SEC59, MAC1, MRPL3, ARG7, AEP1, UBX4, SEC14, ADH3, YMR099C, HFD1, ASC1, ADE17, RIM11, CEP3, YMR187C, TOM40, GAS3, FMP42, FUS2,
ZRC1, DSK2, RIT1, PRC1, ADH2, ELP6, ERR3, EGT2, SKP2, MCK1, CLA4, PRM1, LYP1, YIF1, LAP3, ADE12, WHI3, NPR1, TDA7, INN1, NAF1, DMA2, YNL115C, MET4, EOS1,
NIS1, FKH2, SUN4, YNL057W, POR1, LAP2, BCL1, SAM50, PUB1, SMM1, SEC12, ARC35, DBP6, MVD1, AGA1, LYS9, DSE4, HXT17, ENB1, HXT11, MCH4, ITR2, ADH1, MDM20, TAT2,
PFA4, YOR013W, PET127, AHC1, AKR2, RPL3, MSA1, OST3, THI72, MCT1, WTM2, WTM1, HES1, ENV9, CLP1, YOR263C, DSE3, MCH5, COT1, PMT3, PRO2, FRT1, MRS2, TEA1, YOR342C,
PYK2, MEK1, FIT2, FEX1, ERR1, ERR2, FEX2, YPL264C, FUM1, CLN2, TPK2, MF(ALPHA)1, AIM44, KES1, UME1, SSU1, GPI2, BTS1, RGL1, TIM50, DIG1, YME1, VMA13, SMK1, YPR059C,
SPE3, TKL1, BDH1, ERV46, FUN26, CYS3, YAR075W, ALG3, HEK2, PET9, IPP1, CDS1, RPL4A, TIP1, PRY1, PRY3, TDH1, LYS20, YIL171W, LYS21, HXT12, YIL082W
